RHEA:79695: glycine hydroxymethyltransferase

Enzyme classification: EC 2.1.2.1, glycine hydroxymethyltransferase
Equation: (3S)-3-hydroxy-N(6),N(6),N(6)-trimethyl-L-lysine = 4-(trimethylamino)butanal + glycine
Participants:
- (3S)-3-hydroxy-N(6),N(6),N(6)-trimethyl-L-lysine [(3S)-3-hydroxy-N6,N6,N6-trimethyl-L-lysine(1+)]: CHEBI:141499; formula C9H21N2O3, charge 1; SMILES C[N+](C)(C)CCC[C@H](O)[C@H]([NH3+])C(=O)[O-]
- 4-(trimethylamino)butanal [4-trimethylammoniobutanal]: CHEBI:18020; formula C7H16NO, charge 1; SMILES C[N+](C)(C)CCCC=O
- glycine [glycine zwitterion]: CHEBI:57305; formula C2H5NO2, charge 0; SMILES [NH3+]CC(=O)[O-]
Reaction SMILES (left to right): C[N+](C)(C)CCC[C@H](O)[C@H]([NH3+])C(=O)[O-]>>[H]C(=O)CCC[N+](C)(C)C.[NH3+]CC(=O)[O-]
Status: approved, chemically balanced.
Gene Ontology function: GO:0120567 hydroxytrimethyllysine aldolase activity
Cross-references: Reactome R-HSA-71249.7; MetaCyc RXN-9896; KEGG R03284

Enzymes curated in Swiss-Prot (6 proteins, 6 organisms):
- Homo sapiens (Human): SHMT1, Serine hydroxymethyltransferase, cytosolic (P34896; physiological direction left-to-right; experimental; PMID:38615009)
- Bos taurus (Bovine): SHMT1, Serine hydroxymethyltransferase, cytosolic (Q5E9P9; physiological direction left-to-right; by similarity)
- Mus musculus (Mouse): Shmt1, Serine hydroxymethyltransferase, cytosolic (P50431; physiological direction left-to-right; by similarity)
- Oryctolagus cuniculus (Rabbit): SHMT1, Serine hydroxymethyltransferase, cytosolic (P07511; physiological direction left-to-right; by similarity)
- Ovis aries (Sheep): SHMT1, Serine hydroxymethyltransferase, cytosolic (P35623; physiological direction left-to-right; by similarity)
- Pongo abelii (Sumatran orangutan) (Pongo pygmaeus abelii): SHMT1, Serine hydroxymethyltransferase, cytosolic (Q5RFK5; physiological direction left-to-right; by similarity)

Literature: PMID:11802770, PMID:627563, PMID:38615009
